IFT81
Organism: Homo sapiens
Identifier: Q8WYA0
Protein name: Intraflagellar transport protein 81 homolog

Regulation collected from pathway and interaction resources:
- Binding partners, no direction known: IFT74 [HINT, HuRI; PMID 33961781]

Intercellular roles and location: intracellular